Oxidative Phosphorylation in Escherichia coli O26:H11 str. 11368
Subsystem of iECO26_1355, a genome-scale metabolic model of Escherichia coli O26:H11 str. 11368. It holds 51 reactions and 89 genes.

reaction | equation | compartment | EC | gene rule | PMID
ATP synthase (four protons for one ATP) (periplasm) | ADP [cytosol] + 4 H+ [periplasm] + Phosphate [cytosol] <-> ATP [cytosol] + H2O [cytosol] + 3 H+ [cytosol] | several | 3.6.3.14 | ((atpF [ECO26_4842] and atpE [ECO26_4841] and atpB [ECO26_4840]) and (atpC [ECO26_4847] and atpD [ECO26_4846] and atpG [ECO26_4845] and atpA [ECO26_4844] and atpH [ECO26_4843]) and atpI [ECO26_4839]) or ((atpF [ECO26_4842] and atpE [ECO26_4841] and atpB [ECO26_4840]) and (atpC [ECO26_4847] and atpD [ECO26_4846] and atpG [ECO26_4845] and atpA [ECO26_4844] and atpH [ECO26_4843])) | -
Cytochrome oxidase bd (ubiquinol-8: 2 protons) (periplasm) | 2 H+ [cytosol] + 0.5 O2 [cytosol] + Ubiquinol-8 [cytosol] -> H2O [cytosol] + 2 H+ [periplasm] + Ubiquinone-8 [cytosol] | several | - | (appC and appB [ECO26_1534]) or (cydA [ECO26_0793] and cydB [ECO26_0794]) | -
Cytochrome oxidase bo3 (ubiquinol-8: 4 protons) (periplasm) | 4 H+ [cytosol] + 0.5 O2 [cytosol] + Ubiquinol-8 [cytosol] -> H2O [cytosol] + 4 H+ [periplasm] + Ubiquinone-8 [cytosol] | several | - | cyoD [ECO26_0464] and cyoC [ECO26_0465] and cyoB [ECO26_0466] and cyoA [ECO26_0467] | -
Gamma-butyrobetainyl-CoA: carnitine CoA transferase | Gamma-butyrobetainyl-CoA + L-Carnitine <-> L-Carnitinyl-CoA + Gamma-butyrobetaine | cytosol | 2.8.3.21 | caiB [ECO26_0039] | -
Carnitine-CoA racemase | L-Carnitinyl-CoA <-> D-carnitinyl-CoA | cytosol | 5.1.1 | caiD [ECO26_0037] | -
Crotonobetainyl-CoA: carnitine CoA transferase | L-Carnitine + Crotonobetainyl-CoA <-> L-Carnitinyl-CoA + Crotonobetaine | cytosol | 2.8.3.21 | caiB [ECO26_0039] | -
Carnityl-CoA dehydratse | L-Carnitinyl-CoA <-> Crotonobetainyl-CoA + H2O | cytosol | 4.2.1.149 | caiD [ECO26_0037] | -
Crotonobetaine-CoA Ligase | ATP + CoA + Crotonobetaine -> ADP + Crotonobetainyl-CoA + Phosphate | cytosol | - | caiC [ECO26_0038] | -
Carnitine-CoA Ligase | ATP + CoA + L-Carnitine -> ADP + L-Carnitinyl-CoA + Phosphate | cytosol | - | caiC [ECO26_0038] | -
D-Carnitine-CoA Ligase | ATP + CoA + D-Carnitine -> ADP + D-carnitinyl-CoA + Phosphate | cytosol | - | caiC [ECO26_0038] | -
Formate dehydrogenase (quinone-8) (periplasm) | Formate [periplasm] + 2 H+ [cytosol] + Ubiquinone-8 [cytosol] -> CO2 [periplasm] + H+ [periplasm] + Ubiquinol-8 [cytosol] | several | - | (fdoI [ECO26_4694] and fdoH [ECO26_4693] and fdnG [ECO26_2072]) or (fdnG [ECO26_2072] and fdnH [ECO26_2073] and fdnI [ECO26_2074]) | -
Glycerol-3-phosphate dehydrogenase (ubiquinone-8) | Glycerol 3-phosphate + Ubiquinone-8 -> Dihydroxyacetone phosphate + Ubiquinol-8 | cytosol | - | (glpA [ECO26_3234] and glpA [ECO26_3235] and glpC [ECO26_3236]) or glpD [ECO26_4513] | -
Glucose dehydrogenase (ubiquinone-8 as acceptor) (periplasm) | D-Glucose [periplasm] + H2O [periplasm] + Ubiquinone-8 [cytosol] -> D-Gluconate [periplasm] + H+ [periplasm] + Ubiquinol-8 [cytosol] | several | - | gcd [ECO26_0126] or yliI [ECO26_0964] | -
Hydrogenase (ubiquinone-8: 2 protons) (periplasm) | Hydrogen [cytosol] + 2 H+ [cytosol] + Ubiquinone-8 [cytosol] -> 2 H+ [periplasm] + Ubiquinol-8 [cytosol] | several | - | (hyaA [ECO26_1527] and hyaB [ECO26_1528] and hyaC [ECO26_1529]) or (hybC [ECO26_4102] and hybB [ECO26_4103] and hybA [ECO26_4104] and hybO [ECO26_4105]) or (hycG [ECO26_3784] and hycF [ECO26_3785] and hyfG [ECO26_3533] and hycD [ECO26_3787] and hycC [ECO26_3788] and hycB [ECO26_3789]) | -
L-Lactate dehydrogenase (ubiquinone) | L-Lactate + Ubiquinone-8 -> Pyruvate + Ubiquinol-8 | cytosol | 1.1.2.3 | lldD [ECO26_4992] or (ykgE [ECO26_0340] and ykgF [ECO26_0341] and ykgG [ECO26_0342]) | -
Pyruvate oxidase | H2O + Pyruvate + Ubiquinone-8 -> Acetate + CO2 + Ubiquinol-8 | cytosol | - | poxB [ECO26_0998] | -
NADH dehydrogenase (ubiquinone-8 & 3 protons) (periplasm) | 4 H+ [cytosol] + NADH [cytosol] + Ubiquinone-8 [cytosol] -> 3 H+ [periplasm] + NAD+ [cytosol] + Ubiquinol-8 [cytosol] | several | 1.6.5.3 | nuoN [ECO26_3264] and nuoM [ECO26_3265] and nuoL [ECO26_3266] and nuoK [ECO26_3267] and nuoJ [ECO26_3268] and nuoI [ECO26_3269] and nuoH [ECO26_3270] and nuoG [ECO26_3271] and nuoF [ECO26_3272] and nuoE [ECO26_3273] and nuoC [ECO26_3274] and nuoB [ECO26_3275] and nuoA [ECO26_3276] | -
NADH dehydrogenase (ubiquinone-8 ) | H+ + NADH + Ubiquinone-8 -> NAD+ + Ubiquinol-8 | cytosol | - | ndh [ECO26_1442] | -
NADPH Quinone Reductase (Ubiquinone-8) | H+ + NADPH + Ubiquinone-8 -> NADP+ + Ubiquinol-8 | cytosol | - | mdaB [ECO26_4129] | -
Nitrate reductase (Ubiquinol-8) (periplasm) | 2 H+ [cytosol] + Nitrate [cytosol] + Ubiquinol-8 [cytosol] -> H2O [cytosol] + 2 H+ [periplasm] + Nitrite [cytosol] + Ubiquinone-8 [cytosol] | several | - | (narV [ECO26_2064] and narW [ECO26_2065] and narH [ECO26_1741] and narG [ECO26_1740]) or (narG [ECO26_1740] and narH [ECO26_1741] and narJ [ECO26_1742] and narI [ECO26_1743]) | -
Nitrite Reductase (NADH) | 5 H+ + 3 NADH + Nitrite -> 2 H2O + 3 NAD+ + Ammonium | cytosol | 1.7.1.4, 1.7.1.15 | nirB [ECO26_4454] and nirD [ECO26_4455] | -
NAD transhydrogenase | NAD+ + NADPH -> NADH + NADP+ | cytosol | 1.6.1.3, 1.6.1.2, 1.6.1.1 | sthA [ECO26_5079] or (pntB [ECO26_2330] and pntA [ECO26_2331]) | -
D-lactate dehydrogenase | D-Lactate + Ubiquinone-8 -> Pyruvate + Ubiquinol-8 | cytosol | - | dld [ECO26_3046] | -
Polyphosphate kinase | ATP + Diphosphate <-> ADP + Inorganic triphosphate | cytosol | - | ppk [ECO26_3548] | -
Polyphosphate kinase | ATP + Phosphate <-> ADP + Diphosphate | cytosol | - | ppk [ECO26_3548] | -
Quinol monooxygenase (Ubiquinol-8) | 2 O2 + Ubiquinol-8 -> 2 H+ + 2 Superoxide anion + Ubiquinone-8 | cytosol | - | ygiN [ECO26_4130] | -
NAD(P) transhydrogenase (periplasm) | 2 H+ [periplasm] + NADH [cytosol] + NADP+ [cytosol] -> 2 H+ [cytosol] + NAD+ [cytosol] + NADPH [cytosol] | several | 1.6.1.1 | pntB [ECO26_2330] and pntA [ECO26_2331] | -
Succinate dehydrogenase (irreversible) | Ubiquinone-8 + Succinate -> Fumarate + Ubiquinol-8 | cytosol | - | sdhC [ECO26_0782] and sdhD [ECO26_0783] and sdhA [ECO26_0784] and sdhB [ECO26_0785] | -
Thioredoxin reductase (NADPH) | H+ + NADPH + Oxidized thioredoxin -> NADP+ + Reduced thioredoxin | cytosol | 1.8.1.9, 1.6.4.5 | (trxA [ECO26_4806] and trxB [ECO26_1014]) or (trxB [ECO26_1014] and trxC [ECO26_3629]) | -
Dimethyl sulfoxide reductase (Menaquinol 8) | Dimethyl sulfoxide + Menaquinol 8 -> Dimethyl sulfide + H2O + Menaquinone 8 | cytosol | - | dmsA [ECO26_1020] and dmsB [ECO26_1021] and dmsC [ECO26_1022] | -
Formate Dehydrogenase (menaquinone-8) (periplasm) | Formate [periplasm] + 2 H+ [cytosol] + Menaquinone 8 [cytosol] -> CO2 [periplasm] + H+ [periplasm] + Menaquinol 8 [cytosol] | several | - | (fdnG [ECO26_2072] and fdnH [ECO26_2073] and fdnI [ECO26_2074]) or (fdoI [ECO26_4694] and fdoH [ECO26_4693] and fdnG [ECO26_2072]) | -
Cytochrome oxidase bd (menaquinol-8: 2 protons) (periplasm) | 2 H+ [cytosol] + Menaquinol 8 [cytosol] + 0.5 O2 [cytosol] -> H2O [cytosol] + 2 H+ [periplasm] + Menaquinone 8 [cytosol] | several | - | appC and appB [ECO26_1534] | -
Glycerol-3-phosphate dehydrogenase (menaquinone-8) | Glycerol 3-phosphate + Menaquinone 8 -> Dihydroxyacetone phosphate + Menaquinol 8 | cytosol | - | glpA [ECO26_3234] and glpA [ECO26_3235] and glpC [ECO26_3236] | -
Nitrate reductase (Menaquinol-8) (periplasm) | 2 H+ [cytosol] + Menaquinol 8 [cytosol] + Nitrate [cytosol] -> H2O [cytosol] + 2 H+ [periplasm] + Menaquinone 8 [cytosol] + Nitrite [cytosol] | several | - | (narV [ECO26_2064] and narW [ECO26_2065] and narH [ECO26_1741] and narG [ECO26_1740]) or (narG [ECO26_1740] and narH [ECO26_1741] and narJ [ECO26_1742] and narI [ECO26_1743]) | -
Hydrogenase (menaquinone8: 2 protons) (periplasm) | Hydrogen [cytosol] + 2 H+ [cytosol] + Menaquinone 8 [cytosol] -> 2 H+ [periplasm] + Menaquinol 8 [cytosol] | several | - | (hyaA [ECO26_1527] and hyaB [ECO26_1528] and hyaC [ECO26_1529]) or (hybC [ECO26_4102] and hybB [ECO26_4103] and hybA [ECO26_4104] and hybO [ECO26_4105]) | -
Quinol monooxygenase (menaquinol 8) | Menaquinol 8 + 2 O2 -> 2 H+ + Menaquinone 8 + 2 Superoxide anion | cytosol | - | ygiN [ECO26_4130] | -
L-Lactate dehydrogenase (menaquinone) | L-Lactate + Menaquinone 8 -> Menaquinol 8 + Pyruvate | cytosol | 1.1.2.3 | lldD [ECO26_4992] or (ykgE [ECO26_0340] and ykgF [ECO26_0341] and ykgG [ECO26_0342]) | -
Trimethylamine N-oxide reductase (menaquinol 8) | H+ + Menaquinol 8 + Trimethylamine N-oxide -> H2O + Menaquinone 8 + Trimethylamine | cytosol | - | dmsA [ECO26_1020] and dmsB [ECO26_1021] and dmsC [ECO26_1022] | -
NADH dehydrogenase (menaquinone-8 & 0 protons) | H+ + Menaquinone 8 + NADH -> Menaquinol 8 + NAD+ | cytosol | - | ndh [ECO26_1442] | -
Trimethylamine N-oxide reductase (menaquinol 8) (periplasm) | H+ [periplasm] + Menaquinol 8 [cytosol] + Trimethylamine N-oxide [periplasm] -> H2O [periplasm] + Menaquinone 8 [cytosol] + Trimethylamine [periplasm] | several | - | torC [ECO26_1551] and torA [ECO26_1552] | -
NADH dehydrogenase (menaquinone-8 & 3 protons) (periplasm) | 4 H+ [cytosol] + Menaquinone 8 [cytosol] + NADH [cytosol] -> 3 H+ [periplasm] + Menaquinol 8 [cytosol] + NAD+ [cytosol] | several | 1.6.5.3 | nuoN [ECO26_3264] and nuoM [ECO26_3265] and nuoL [ECO26_3266] and nuoK [ECO26_3267] and nuoJ [ECO26_3268] and nuoI [ECO26_3269] and nuoH [ECO26_3270] and nuoG [ECO26_3271] and nuoF [ECO26_3272] and nuoE [ECO26_3273] and nuoC [ECO26_3274] and nuoB [ECO26_3275] and nuoA [ECO26_3276] | -
Dimethyl sulfoxide reductase (Menaquinol 8) (periplasm) | Dimethyl sulfoxide [periplasm] + Menaquinol 8 [cytosol] -> Dimethyl sulfide [periplasm] + H2O [periplasm] + Menaquinone 8 [cytosol] | several | - | - | -
NADPH Quinone Reductase (Menaquinone-8) | H+ + Menaquinone 8 + NADPH -> Menaquinol 8 + NADP+ | cytosol | - | mdaB [ECO26_4129] | -
Dimethyl sulfoxide reductase (Demethylmenaquinol 8) | 2-Demethylmenaquinol 8 + Dimethyl sulfoxide -> 2-Demethylmenaquinone 8 + Dimethyl sulfide + H2O | cytosol | - | dmsA [ECO26_1020] and dmsB [ECO26_1021] and dmsC [ECO26_1022] | -
Glycerol-3-phosphate dehydrogenase (demethylmenaquinone-8) | 2-Demethylmenaquinone 8 + Glycerol 3-phosphate -> 2-Demethylmenaquinol 8 + Dihydroxyacetone phosphate | cytosol | 1.1.99.5 | glpA [ECO26_3234] and glpA [ECO26_3235] and glpC [ECO26_3236] | -
Trimethylamine N-oxide reductase (demethylmenaquinol 8) | 2-Demethylmenaquinol 8 + H+ + Trimethylamine N-oxide -> 2-Demethylmenaquinone 8 + H2O + Trimethylamine | cytosol | - | dmsA [ECO26_1020] and dmsB [ECO26_1021] and dmsC [ECO26_1022] | -
Hydrogenase (Demethylmenaquinone-8: 2 protons) (periplasm) | 2-Demethylmenaquinone 8 [cytosol] + Hydrogen [cytosol] + 2 H+ [cytosol] -> 2-Demethylmenaquinol 8 [cytosol] + 2 H+ [periplasm] | several | 1.18.99.1 | (hyaA [ECO26_1527] and hyaB [ECO26_1528] and hyaC [ECO26_1529]) or (hybC [ECO26_4102] and hybB [ECO26_4103] and hybA [ECO26_4104] and hybO [ECO26_4105]) | -
Trimethylamine N-oxide reductase (demethylmenaquinol 8) (periplasm) | 2-Demethylmenaquinol 8 [cytosol] + H+ [periplasm] + Trimethylamine N-oxide [periplasm] -> 2-Demethylmenaquinone 8 [cytosol] + H2O [periplasm] + Trimethylamine [periplasm] | several | - | torC [ECO26_1551] and torA [ECO26_1552] | -
NADH dehydrogenase (demethylmenaquinone-8 & 3 protons) (periplasm) | 2-Demethylmenaquinone 8 [cytosol] + 4 H+ [cytosol] + NADH [cytosol] -> 2-Demethylmenaquinol 8 [cytosol] + 3 H+ [periplasm] + NAD+ [cytosol] | several | 1.6.5.3 | nuoN [ECO26_3264] and nuoM [ECO26_3265] and nuoL [ECO26_3266] and nuoK [ECO26_3267] and nuoJ [ECO26_3268] and nuoI [ECO26_3269] and nuoH [ECO26_3270] and nuoG [ECO26_3271] and nuoF [ECO26_3272] and nuoE [ECO26_3273] and nuoC [ECO26_3274] and nuoB [ECO26_3275] and nuoA [ECO26_3276] | -
NADH dehydrogenase (demethylmenaquinone-8 & 0 protons) | 2-Demethylmenaquinone 8 + H+ + NADH -> 2-Demethylmenaquinol 8 + NAD+ | cytosol | - | ndh [ECO26_1442] | -
NADPH Quinone Reductase (2-Demethylmenaquinone-8) | 2-Demethylmenaquinone 8 + H+ + NADPH -> 2-Demethylmenaquinol 8 + NADP+ | cytosol | - | mdaB [ECO26_4129] | -

Genes: atpF, atpE, atpB, atpC, atpD, atpG, atpA, atpH, atpI, appC, appB, cydA, cydB, cyoD, cyoC, cyoB, cyoA, caiB, caiC, caiD, dmsA, dmsB, dmsC, fdoI, fdoH, fdnG, fdnH, fdnI, glpA, glpC, glpD, gcd, yliI, hyaA, hyaB, hyaC, hybC, hybB, hybA, hybO, hycG, hycF, hyfG, hycD, hycC, hycB, lldD, ykgE, ykgF, ykgG, ndh, nuoN, nuoM, nuoL, nuoK, nuoJ, nuoI, nuoH, nuoG, nuoF, nuoE, nuoC, nuoB, nuoA, mdaB, narV, narW, narH, narG, narJ, narI, sthA, pntB, pntA, nirB, nirD, dld, poxB, ppk, ygiN, sdhC, sdhD, sdhA, sdhB, torC, torA, trxA, trxB, trxC